MNXR116608: inositol tetraphosphate phosphomutase

Reaction: 1D-myo-inositol 1,3,4,6-tetrakisphosphate (MNXM1104928) = 1D-myo-inositol 1,3,4,5-tetrakisphosphate (MNXM1363876)
Mass and charge balanced.
Compounds:
- 1D-myo-inositol 1,3,4,6-tetrakisphosphate (MNXM1104928; chebi:57660), C6H8O18P4, charge -8, SMILES O=P([O-])([O-])O[C@@H]1[C@@H](O)[C@H](OP(=O)([O-])[O-])[C@@H](OP(=O)([O-])[O-])[C@@H](O)[C@H]1OP(=O)([O-])[O-]
- 1D-myo-inositol 1,3,4,5-tetrakisphosphate (MNXM1363876; chebi:57895), C6H8O18P4, charge -8, SMILES O=P([O-])([O-])O[C@H]1[C@H](O)[C@@H](OP(=O)([O-])[O-])[C@H](OP(=O)([O-])[O-])[C@@H](OP(=O)([O-])[O-])[C@H]1O

The same reaction in each source database:
- MetaCyc RXN-10956: D-myo-inositol (1,3,4,6)-tetrakisphosphate = D-myo-inositol (1,3,4,5)-tetrakisphosphate
- ModelSEED rxn21257 (inositol tetraphosphate phosphomutase; RXN-10956.c): Inositol 1,3,4,6-tetrakisphosphate = Inositol 1,3,4,5-tetrakisphosphate
